MMP13: pathway-derived functional interactions
Reactome functional interaction network. Organism: Homo sapiens.

- MMP13 acts on [catalysis] ACAN, ACTA1, ACTA2, ACTB, ACTBL2, ACTC1, ACTG1, ACTG2, ACTR2, BCAN, CDH1, CDH3, COL14A1, COL9A1, COL9A2, COL9A3, CTNNA1, CTNNA2, CTNNB1, HSPG2, JUP, LAMA3, LAMB3, LAMC2, OPTC.
- MMP13 is acted on by [activation, catalysis] PLG.
- MMP13 is acted on by [catalysis] CTSK, CTSV, MMP14, MMP3, PRSS1.
- MMP13 is acted on by [expression control] ETV4, FOS, JUN, NFKB1, SMAD3, TP53.
- MMP13 is functionally linked, without direction, to [same complex, shared input] A2M.
- MMP13 is inhibited by (-) [inhibition] COL18A1.